Copper
Lumbricus terrestris, Comparative Toxicogenomics Database, MeSH D003300

Copper results in increased expression of protein:
- HSPA8 (PMID 11599577)
